# C1b-C1x:O2b+*-*+C2y:C2b-C2x; C2b-C2y:*-C1x:C1b+C2c-C1x+C2c
KEGG reaction class RC01820 (atom-type changes at the reaction centre, the different atoms and the matched atoms)

## Substrate-product pairs
- trans,trans-Farnesyl diphosphate / Germacrene B
- Geranylgeranyl diphosphate / Cembrene C

## Reactions
- trans,trans-Farnesyl diphosphate <=> Germacrene B + Diphosphate (R08545)
- Geranylgeranyl diphosphate <=> Cembrene C + Diphosphate (R10896)

## Pathways
- Sesquiterpenoid and triterpenoid biosynthesis (rn00909)

## Orthologs
- (E,E)-germacrene B synthase [EC:4.2.3.71] (K15801)
